ERT1 regulon
Saccharomyces cerevisiae S288C, Gene Ontology annotations (SGD)

Regulator gene: S000000443, Ert1p

Repressed targets (1):
- PDC1 (S000004034), indolepyruvate decarboxylase 1: target of DNA-binding transcription repressor activity, RNA polymerase II-specific, mutant phenotype, PMID 25123508; target of negative regulation of transcription by RNA polymerase II, mutant phenotype, PMID 25123508; target of carbon catabolite repression of transcription, mutant phenotype, PMID 25123508
